Caption: Schematic illustration of the platelet P2-mediated ADP signaling pathway and its role in platelet activation. ADP can induce platelet activation by interacting with two G-coupled platelet receptors, P2Y1 and P2Y12, and contributes to the stabilization of platelet aggregation induced by other strong agonists such as thrombin and TXA2. ADP binding to P2Y1 induces a mobilization of calcium ions through the stimulation of phospholipase C and therefore initiates early reversible aggregation. ADP binding to P2Y12 induces PI3K activation through the recruitment of βγ subunits of Gi and inhibition of adenylate cyclase through the recruitment of αi subunit, therefore decreasing cAMP levels and leading to impaired PKA activation. These pathways ultimately lead to platelet activation, αIIbβ3 activation and stabilization of platelet aggregates. AC: adenylate cyclase; ADP: adenosine diphosphate; ATP: adenosine triphosphate; PI3K: phosphoinositide-3-kinase; PKA: protein kinase A; PLC: phospholipase C; VASP: vasodilator-stimulated phosphoprotein.
Paper: P2Y12 Inhibition beyond Thrombosis: Effects on Inflammation. Alexandre Mansour, et al. Int J Mol Sci. 2020 Feb;21(4):1391. PMC7073040, Figure 1
Pathway figure: The platelet P2-mediated ADP signaling pathway and its role in platelet activation
